Organism: Bos taurus
Type: enzyme
General function: Energy production and conversion

Associated metabolites:
Thiamine pyrophosphate

Protein: OGDH protein (gene OGDH, UniProt A8KC82, BMDBP02543)